Participants:
- pterostilbene: CHEBI:8630; formula C16H16O3, charge 0; SMILES COc1cc(/C=C/c2ccc(O)cc2)cc(OC)c1
- ATP [ATP(4−)]: CHEBI:30616; formula C10H12N5O13P3, charge -4; SMILES Nc1ncnc2c1ncn2[C@@H]1O[C@H](COP(=O)([O-])OP(=O)([O-])OP(=O)([O-])[O-])[C@@H](O)[C@H]1O
- H2O [water]: CHEBI:15377; formula H2O, charge 0; SMILES O
- 3,5-dimethoxy-trans-stilbene 4'-O-phosphate [3,5-dimethoxy-trans-stilbene 4'-O-phosphate(2-)]: CHEBI:747529; formula C16H15O6P, charge -2
- AMP [adenosine 5'-monophosphate(2−)]: CHEBI:456215; formula C10H12N5O7P, charge -2; SMILES Nc1ncnc2c1ncn2[C@@H]1O[C@H](COP(=O)([O-])[O-])[C@@H](O)[C@H]1O
- phosphate [hydrogenphosphate]: CHEBI:43474; formula HO4P, charge -2; SMILES O=P([O-])([O-])O
- 2 x H(+) [hydron]: CHEBI:15378; formula H, charge 1; SMILES [H+]
Status: approved, chemically balanced.

These participants make up RHEA:87999: pterostilbene + ATP + H2O = 3,5-dimethoxy-trans-stilbene 4'-O-phosphate + AMP + phosphate + 2 H(+)
Comment: Published in: Hsu, C., Tsai, H.Y., Chen, S.D., Chang, C.F. and Su, N.W. Molecular insights into a promiscuous dikinase catalyzing monophosphorylation of structurally diverse natural polyphenols. ACS Catalysis 15 (2025) 13179–13191. DOI:10.1021/acscatal.5c03147
